Regulator: PPARGC1A (PPARG coactivator 1 alpha)
Organism: Homo sapiens
Source: CollecTRI2 (part 1 of 2)
Regulator class: transcription cofactor
Content: signed links from curated resources and from text mining of abstracts (ExTRI2); counts in brackets are statements of an increase or a decrease

Activated targets (297):
- PRKAA2: ExTRI2; PMID 37950725
- YAP1: ExTRI2; PMID 33712605
- ZBTB16: ExTRI2; PMID 25333514
- APOC3: ExTRI2, TRRUST, SIGNOR (8 up, 0 down); PMID 16891307, 16574644, 15466464
- SERPINA1: ExTRI2; PMID 18510493
- OTC: ExTRI2, TRRUST, SIGNOR (5 up, 0 down); PMID 16891307, 27052737, 29253535
- SDHA: ExTRI2 (2 up, 0 down); PMID 32439544, 29367754, 26535995
- NR1H4: ExTRI2 (10 up, 0 down); PMID 15329387, 21856289, 14729567, 33686046
- VLDLR: ExTRI2; PMID 37142180
- COQ9 (coenzyme Q9): ExTRI2; PMID 25002068
- PPARA: ExTRI2 (16 up, 2 down); PMID 19915805, 17646210, 30290274, 17030788, 34104311, 16424281, 34785106, 16950137 and 15 more
- CYP2A13: ExTRI2 (5 up, 0 down); PMID 18602936, 22859313
- HSPA12A: ExTRI2 (2 up, 0 down); PMID 34793778
- CCN2: ExTRI2; PMID 33946753
- SYP: ExTRI2; PMID 36183792
- SPP1: ExTRI2 (3 up, 0 down); PMID 23680656, 25009290
- UCP3: ExTRI2 (6 up, 0 down); PMID 31228206, 28675237, 17030788, 28318397
- SLC10A1: ExTRI2 (3 up, 0 down); PMID 16123152, 17640976
- FGF21: ExTRI2, NTNU Curated (6 up, 5 down); PMID 20018698, 25082895, 31690632, 25843656, 35740043, 30017353, 28721265, 32195457 and 1 more
- CPS1: ExTRI2; PMID 27052737
- VDR: ExTRI2 (4 up, 0 down); PMID 15908514, 33373677
- CISD1: ExTRI2; PMID 29311966
- ABCA1: ExTRI2; PMID 37400530
- PPARG: ExTRI2 (17 up, 1 down); PMID 31185306, 36512295, 25389293, 26941577, 34104311, 24917675, 23046869, 31634150 and 12 more
- TFB2M: ExTRI2; PMID 24005768
- COX6C: ExTRI2; PMID 28550474, 24204994, 28164673
- SLC25A14: ExTRI2; PMID 32194838
- IMMTP1: ExTRI2; PMID 33125736
- FOXO1: ExTRI2 (8 up, 2 down); PMID 26746585, 9627753, 29496617, 32848060, 29129613, 19103600, 19233123, 24428821 and 3 more
- TRIB3: ExTRI2, NTNU Curated (3 up, 1 down); PMID 20461355, 15107844, 16720625
- GOT1: ExTRI2; PMID 33915296
- COL1A1: ExTRI2; PMID 33946753
- MAP3K14: ExTRI2; PMID 34899399
- MFN2: ExTRI2, TRRUST (18 up, 3 down); PMID 17828388, 30387209, 35318101, 22975021, 35225153, 28053050, 16731843, 15961417 and 10 more
- ADIPOR2: ExTRI2; PMID 27286657
- SLC22A5: ExTRI2 (4 up, 0 down); PMID 36293168, 37315888
- ZEB1: ExTRI2; PMID 31040369
- ELOVL3: ExTRI2; PMID 30290274
- SYT2: ExTRI2; PMID 34788174, 26683626, 25339750
- PCK1: ExTRI2 (17 up, 3 down); PMID 11557984, 25762623, 19948729, 31871320, 28644880, 11557972, 23602251, 14722127 and 12 more
- LIN28A: ExTRI2 (2 up, 0 down); PMID 32697599
- MIR378A: ExTRI2; PMID 32120345
- SP1: ExTRI2; PMID 29130104
- NR5A1: ExTRI2 (3 up, 0 down); PMID 21108604, 20133449
- PDHA1: ExTRI2; PMID 29700317
- EGF: ExTRI2; PMID 30578297
- IDH2: ExTRI2; PMID 36650315
- BGLAP: ExTRI2 (3 up, 0 down); PMID 23788330, 16765661
- CGA: ExTRI2; PMID 21108604
- CDS1: ExTRI2 (2 up, 0 down); PMID 24337569, 23221956
- MFN1: ExTRI2 (2 up, 1 down); PMID 22975021, 18538475, 31144160, 24366168, 28438761, 32693013
- LPIN1: ExTRI2 (9 up, 0 down); PMID 21549711, 16950137, 17563064, 21911493, 23236470, 21857965, 23627357
- ATF6 (activating transcription factor 6): ExTRI2 (2 up, 0 down); PMID 23716639, 21284983
- NR1H3: ExTRI2; PMID 12470296
- PPARGC1B: ExTRI2; PMID 15545992
- CLUH: ExTRI2; PMID 32848060, 25192891
- GCK: ExTRI2 (3 up, 0 down); PMID 20215575
- NR1I2: ExTRI2 (4 up, 0 down); PMID 21933665, 23073537, 17636037
- PRNP: ExTRI2; PMID 31083336
- WNT1: ExTRI2; PMID 28576832
- SOD2: ExTRI2, SIGNOR (38 up, 6 down); PMID 20089851, 35719138, 19553562, 20406135, 28255277, 18689799, 20383327, 24253037 and 28 more
- ALDH1A2: ExTRI2; PMID 32209473
- KLF15: ExTRI2; PMID 32848060, 24428821
- ESR1 (estrogen receptor 1): ExTRI2 (4 up, 0 down); PMID 25373903, 10748020, 31449974, 11854298, 17636037, 26046098
- CLOCK (clock circadian regulator): ExTRI2; PMID 35143910
- SYT1: ExTRI2 (2 up, 0 down); PMID 33847873
- CYP24A1: ExTRI2; PMID 30833469
- UTRN: ExTRI2 (12 up, 1 down); PMID 22253880, 26268822, 24447845, 15930144, 27271125, 23594613, 28188344, 29401588 and 1 more
- CAV3: ExTRI2, SIGNOR (3 up, 0 down); PMID 15199055
- SLC25A1: ExTRI2; PMID 21914785
- CYP2B6: ExTRI2; PMID 16882880
- IL1RN (interleukin 1 receptor antagonist): ExTRI2 (6 up, 0 down); PMID 22117073
- FOXO6: ExTRI2 (2 up, 0 down); PMID 23639108
- UCP1: ExTRI2, NTNU Curated (46 up, 2 down); PMID 12807871, 36239013, 32473155, 11875072, 27693079, 19782026, 23093952, 16876797 and 43 more
- SLC25A6 (solute carrier family 25 member 6): ExTRI2 (2 up, 0 down); PMID 24819348
- GCLC: ExTRI2; PMID 20732852
- IL10: ExTRI2 (3 up, 3 down); PMID 19766270, 32633848, 30982966, 8859134, 34482051
- TFF2: ExTRI2; PMID 36989655
- SLC22A1: ExTRI2; PMID 24399729, 26920453
- APOA4: ExTRI2 (2 up, 0 down); PMID 16929032, 15466464
- VCAM1: ExTRI2; PMID 17184171
- ADIPOQ: ExTRI2 (3 up, 0 down); PMID 30891782, 25448847, 18614852, 29030114, 17999673, 32317752
- CYP2A6: ExTRI2 (2 up, 0 down); PMID 16857725
- MYOG: ExTRI2 (2 up, 0 down); PMID 29359224, 25375380
- GPX1: ExTRI2 (4 up, 0 down); PMID 20661474, 32194838, 17055439, 23050972
- TFAM: ExTRI2, GOA (29 up, 1 down); PMID 29182484, 17460188, 20200320, 10412986, 27966783, 32008007, 16631115, 26119730 and 49 more
- APLN: ExTRI2, NTNU Curated (4 up, 0 down); PMID 18501443
- CYCS: ExTRI2, SIGNOR (4 up, 1 down); PMID 23021218, 22174616, 21817823, 26438733, 24675225, 25815108, 28694700
- SLC16A1 (solute carrier family 16 member 1): ExTRI2 (5 up, 0 down); PMID 18523157, 24692237, 28317895
- HIGD1A: ExTRI2 (3 up, 0 down); PMID 37393616, 31089410
- CREB3L3: ExTRI2 (2 up, 0 down); PMID 24466039, 20374965
- HMGCS1: ExTRI2 (2 up, 0 down); PMID 21715619
- DMD: ExTRI2; PMID 24447845
- CYP11B2: ExTRI2; PMID 22787113
- FASN: ExTRI2 (5 up, 0 down); PMID 29130104, 17089023, 20716531, 15084148, 25762623
- OPA1: ExTRI2; PMID 24366168, 28577890, 36671000
- PDK4: ExTRI2 (25 up, 3 down); PMID 16314495, 19948729, 25145386, 23209300, 17079227, 19435887, 25830094, 21625432 and 16 more
- FAS: ExTRI2; PMID 20716531
- PPARGC1A: SIGNOR (2 up, 0 down); PMID 17609368
- BMAL1: ExTRI2, SIGNOR (5 up, 0 down); PMID 17476214, 30348778, 27324142, 35143910, 35174626
- HMGCS2: ExTRI2; PMID 34944058
- SLC25A27: ExTRI2; PMID 32194838
- IL15RA: ExTRI2; PMID 22117073
- MIR1225: ExTRI2; PMID 30266753
- CXCL12: ExTRI2; PMID 31577158
- XIAP: ExTRI2; PMID 26741810
- ID1: ExTRI2 (3 up, 0 down); PMID 33917757, 35897813, 28270523
- SGK2: ExTRI2 (2 up, 0 down); PMID 34899399
- CDH1: ExTRI2 (6 up, 2 down); PMID 18242180, 20044617, 35897813, 27531262, 21339306, 31040369
- RXRA: ExTRI2 (3 up, 0 down); PMID 11714715, 19782026
- SSBP1: ExTRI2; PMID 33515431
- SLC2A1: ExTRI2; PMID 24692237
- PLIN5: ExTRI2 (2 up, 0 down); PMID 34066911, 32199344, 27554864
- CS: ExTRI2 (6 up, 1 down); PMID 17418099, 22899824, 20085804, 29369849, 16720625, 25843656, 23994519
- EPAS1: ExTRI2; PMID 21106753, 35945510
- TFEB: ExTRI2 (5 up, 1 down); PMID 25750174, 34482051, 27818323, 29046293, 22786682
- FNDC5: ExTRI2 (47 up, 3 down); PMID 29239022, 36430689, 30359971, 25948819, 36760581, 23018146, 35892280, 25936576 and 39 more
- NPPA: ExTRI2 (2 up, 0 down); PMID 35770043
- HBG1: ExTRI2; PMID 35118652
- CPT2: ExTRI2 (2 up, 0 down); PMID 35495939
- NR5A2: ExTRI2 (8 up, 0 down); PMID 23471216, 16357189, 20133449, 28363985, 17283069
- PCNA: ExTRI2; PMID 22527940
- SLC7A1: ExTRI2; PMID 34029594
- ACTN1: ExTRI2; PMID 29531537
- TXN2: ExTRI2 (2 up, 0 down); PMID 35719138, 20406135
- CD274: ExTRI2; PMID 37803433
- PI3: ExTRI2; PMID 24654751
- LDLR: ExTRI2, TFactS (2 up, 6 down); PMID 19322023, 37142180
- ESRRB: ExTRI2; PMID 15857113, 12522104, 16267049
- TRPC5: ExTRI2; PMID 32848060
- TCHP: ExTRI2; PMID 24403067
- GABRA2: ExTRI2; PMID 33597848
- PRDM16: ExTRI2 (2 up, 1 down); PMID 30290274, 25182532, 31735033
- DES (desmin): ExTRI2; PMID 29531537
- ACADM: ExTRI2 (2 up, 0 down); PMID 19773084, 12181319, 12522104, 24204994, 20484157, 16770010
- MYH6: ExTRI2; PMID 29531537
- PPARD: ExTRI2 (3 up, 0 down); PMID 17275789, 23028049, 25720738, 27765815, 31955265, 27736732
- PRMT1: ExTRI2 (2 up, 0 down); PMID 32918517, 25003952
- TERT: ExTRI2 (6 up, 0 down); PMID 26414604, 26299964, 34789002, 35276590
- SMARCD1 (SWI/SNF related BAF chromatin remodeling complex subunit D1): ExTRI2; PMID 24615205
- IGF1: ExTRI2, SIGNOR (2 up, 0 down); PMID 23217713, 33626346, 29797700
- IL1B: ExTRI2; PMID 33971494
- MPC1: ExTRI2 (2 up, 0 down); PMID 29700317
- CYP19A1: ExTRI2 (6 up, 0 down); PMID 24654751, 31607790, 31119261, 16357189
- NR1I3: ExTRI2 (10 up, 0 down); PMID 16825189, 22910411, 12551939, 16424281, 25721668, 27765815, 17636037
- LAMP1: ExTRI2; PMID 34482051
- BCKDK: ExTRI2; PMID 24638054
- MLYCD: ExTRI2, TRRUST (3 up, 0 down); PMID 16434556, 23211317
- SIRT1: ExTRI2 (10 up, 7 down); PMID 37509819, 23430617, 28786152, 28694700, 22253880, 31393858, 33567774, 20561979 and 8 more
- MEF2A: ExTRI2 (2 up, 0 down); PMID 15111488, 16620308, 18042665, 18222924, 12611894
- CYP3A4 (cytochrome P450 family 3 subfamily A member 4): ExTRI2 (9 up, 0 down); PMID 20926756, 21933665, 16455805, 22333269, 16882880
- FUNDC1: ExTRI2; PMID 33554448
- SCN5A: ExTRI2; PMID 30400228
- IL18: ExTRI2 (2 up, 0 down); PMID 21042583
- FGFR1: ExTRI2; PMID 32195457
- MTOR: ExTRI2; PMID 26745679
- CIDEA: ExTRI2 (2 up, 0 down); PMID 18794372, 30290274
- NPC1L1: ExTRI2, NTNU Curated (3 up, 0 down); PMID 20953676, 37886435
- SLC25A25: ExTRI2; PMID 32848060
- ACADS (acyl-CoA dehydrogenase short chain): ExTRI2; PMID 34785106, 35178989, 16720625
- COQ8A: ExTRI2; PMID 25002068
- NUP62: ExTRI2 (3 up, 0 down); PMID 35871432, 28874356, 32109352
- CCNA2: ExTRI2; PMID 22527940
- FDXR: ExTRI2; PMID 26492917
- HMOX1 (heme oxygenase 1): ExTRI2, NTNU Curated (19 up, 0 down); PMID 19903700, 27418542, 34789002, 28576832, 27224420, 32413571, 23723143, 29309760 and 9 more
- EPO: ExTRI2 (2 up, 0 down); PMID 37086098
- PVALB: ExTRI2 (10 up, 2 down); PMID 27480797, 20505089, 34788174, 25339750, 23028640, 26683626, 26586816, 24769433 and 2 more
- PCK2: ExTRI2, TRRUST, SIGNOR (15 up, 1 down); PMID 16891307, 21733854, 16803882, 17284167, 24428821, 16267049, 20876576, 27580020 and 4 more
- SLC19A1: ExTRI2 (4 up, 0 down); PMID 32543769, 37981683
- NQO1: ExTRI2 (3 up, 0 down); PMID 34774993, 36549428, 37497868
- NR0B2: ExTRI2 (3 up, 0 down); PMID 16455805, 21554248
- GFER: ExTRI2; PMID 35612786
- MITF: ExTRI2; PMID 23201126
- UPP1: ExTRI2 (4 up, 0 down); PMID 19602572
- TXN: ExTRI2; PMID 20406135
- SLC2A4: ExTRI2, SIGNOR (25 up, 2 down); PMID 17609368, 24402435, 11274399, 12777397, 20628026, 31690632, 16720625, 22305278 and 13 more
- SENP1: ExTRI2; PMID 25446185
- COX4I1: ExTRI2, SIGNOR (8 up, 0 down); PMID 23021218, 21486805, 28675237, 20200320, 32439544, 21081705, 21723506, 26825520
- HSD3B1: ExTRI2; PMID 18511507
- ABCB11: ExTRI2; PMID 35557817
- CD36: ExTRI2 (3 up, 1 down); PMID 20490453, 19448691, 20628026, 16770010
- GPT2: ExTRI2 (4 up, 0 down); PMID 29315328
- APOA5: ExTRI2, TRRUST, SIGNOR, NTNU Curated (5 up, 0 down); PMID 16891307, 16051671
- LIPC: ExTRI2; PMID 16603721
- ST3GAL5: ExTRI2; PMID 21687978
- PTGS1: ExTRI2 (5 up, 0 down); PMID 33176142, 21832205, 18073319, 26781513, 30305668
- ACLY: ExTRI2; PMID 21914785
- LDHB: ExTRI2 (4 up, 0 down); PMID 27738103, 23650363, 28317895
- CYP1A2: ExTRI2; PMID 16882880
- CAT: ExTRI2 (10 up, 2 down); PMID 26004620, 19940161, 23050972, 23430617, 25047750, 30811347, 35276590, 19850916 and 3 more
- RBP4: ExTRI2 (2 up, 0 down); PMID 22253419
- LRPPRC: ExTRI2 (3 up, 0 down); PMID 32591623, 18728005
- NFE2L2: ExTRI2 (14 up, 0 down); PMID 17418099, 33810216, 28659586, 36574150, 10412986, 33778821, 36454193, 21054343 and 19 more
- VEGFA: ExTRI2 (40 up, 4 down); PMID 24402435, 33008083, 19401459, 24505137, 23141926, 20875806, 21486805, 26558195 and 25 more
- G6PC1: ExTRI2 (30 up, 2 down); PMID 12416993, 25762623, 18563384, 12651943, 26455881, 29496617, 16880515, 32579277 and 19 more
- CYP7A1: ExTRI2, TRRUST, IntAct, SIGNOR (31 up, 1 down); PMID 16891307, 16488887, 18385139, 14522988, 15331348, 19956992, 12865425, 15329387 and 7 more
- PDIA3: ExTRI2; PMID 36817353
- MAP1LC3A: ExTRI2 (2 up, 1 down); PMID 25375380, 35871432, 35719138
- PDK2: ExTRI2; PMID 15967803
- NRF1: ExTRI2, GOA (17 up, 2 down); PMID 21376232, 22174616, 9627753, 19181665, 10412986, 23936397, 31823428, 18182465 and 42 more
- MMP1 (matrix metallopeptidase 1): ExTRI2; PMID 17561101
- SLCO1A2: ExTRI2 (2 up, 0 down); PMID 17640976
- TACO1: ExTRI2; PMID 27061106
- GPX3: ExTRI2; PMID 19850916
- SLC28A1: ExTRI2; PMID 19228884
- HMGCR: ExTRI2 (2 up, 0 down); PMID 21715619
- ESRRG: ExTRI2 (6 up, 0 down); PMID 17418099, 23716639, 19690166, 15857113, 16314306, 19914244, 22549789, 23874451
- DBI: ExTRI2 (6 up, 0 down); PMID 25585584, 29130104, 17187763
- FGB: ExTRI2; PMID 23073537
- SIRT5: ExTRI2 (4 up, 0 down); PMID 27052737, 26774474, 24687991, 37609254
- CIDEB: ExTRI2 (4 up, 0 down); PMID 20551328, 24161736
- MIR29A (microRNA 29a): ExTRI2; PMID 31982456
- MBP: ExTRI2 (3 up, 0 down); PMID 21715619, 24525128, 25596342
- ESRRA: ExTRI2 (32 up, 0 down); PMID 12522104, 16314495, 21549711, 18673300, 15456881, 20400511, 14978033, 15821111 and 30 more
- AREG: ExTRI2; PMID 31614775
- GSTK1: ExTRI2; PMID 37730054
- PAH: ExTRI2; PMID 33915296
- FN1: ExTRI2 (3 up, 0 down); PMID 29913155, 27908291
- ACAT2 (acetyl-CoA acetyltransferase 2): ExTRI2; PMID 22155889
- LARS1: ExTRI2; PMID 36612155
- RAB27A: ExTRI2; PMID 37277330
- KYAT1: ExTRI2; PMID 33790369
- FGF18: ExTRI2; PMID 31614775
- AHR: ExTRI2; PMID 23073537
- OSTN: ExTRI2; PMID 31614775
- CYP3A5: ExTRI2; PMID 16882880
- UCP2: ExTRI2 (17 up, 2 down); PMID 16282353, 22072942, 21708225, 10412986, 32194838, 21536107, 18789599, 19774674 and 15 more
- CCL5: ExTRI2; PMID 22272266
- CETP (cholesteryl ester transfer protein): ExTRI2; PMID 12470296
- AKT2: ExTRI2; PMID 28874356
- ALAS1: ExTRI2 (8 up, 0 down); PMID 23024262, 16122419, 20018698, 18073319, 22070747, 19440340, 25315005, 17298222
- CYP2C9: ExTRI2, TRRUST (2 up, 0 down); PMID 16882880
- PNPLA2: ExTRI2 (2 up, 0 down); PMID 26176781, 32199344
- FITM1: ExTRI2 (2 up, 0 down); PMID 22272266
- SHOX2: ExTRI2 (2 up, 0 down); PMID 35719138, 32194838
- SULT1E1: ExTRI2; PMID 28912067
- TWIST1: ExTRI2; PMID 35897813
- COX5B: SIGNOR (2 up, 0 down); PMID 23021218
- SREBF2: ExTRI2 (2 up, 0 down); PMID 16282353, 21715619
- ACMSD: ExTRI2 (3 up, 0 down); PMID 30232574
- ALDOB: ExTRI2, TRRUST, SIGNOR (4 up, 0 down); PMID 16891307
- RAB6B (RAB6B, member RAS oncogene family): ExTRI2; PMID 37277330
- ATP8A2: ExTRI2 (3 up, 0 down); PMID 19965780
- PDSS2 (decaprenyl diphosphate synthase subunit 2): ExTRI2 (2 up, 0 down); PMID 25002068
- ACTA1: ExTRI2; PMID 33946753
- MB: ExTRI2 (4 up, 1 down); PMID 25548157, 20675543, 16419034
- SLC2A2: ExTRI2 (2 up, 0 down); PMID 30324491
- AOAH: ExTRI2 (3 up, 0 down); PMID 32332915
- TTR (transthyretin): ExTRI2; PMID 18510493
- L2HGDH: ExTRI2; PMID 32928875
- RORA: ExTRI2; PMID 24615205
- NR1D1: ExTRI2, SIGNOR (3 up, 0 down); PMID 17476214
- POLG: ExTRI2; PMID 33515431
- HLA-DQB2 (major histocompatibility complex, class II, DQ beta 2): ExTRI2; PMID 34284074
- BDNF: ExTRI2 (8 up, 3 down); PMID 34950248, 28377712, 24120943, 27818323, 31866362, 30692222, 24206660, 28480165 and 2 more
- SOD1: ExTRI2 (2 up, 0 down); PMID 30829051, 25815108
- ID2: ExTRI2; PMID 27580028
- CPT1B: ExTRI2, SIGNOR, NTNU Curated (18 up, 1 down); PMID 15199055, 19233164, 19773084, 12611894, 25830094, 21486805, 23093952, 19435887 and 8 more
- CXADR: ExTRI2; PMID 17464991
- CYP2D6: ExTRI2; PMID 16882880
- COL10A1: ExTRI2; PMID 24512978
- MYH14: ExTRI2; PMID 23896025
- REN: ExTRI2; PMID 8090451
- TOMM20: ExTRI2; PMID 32439544
- EXOG: ExTRI2 (2 up, 0 down); PMID 33515431
- SNAI1: ExTRI2 (3 up, 2 down); PMID 31982456, 30684287, 33946753, 31614978, 31040369
- LPGAT1: ExTRI2; PMID 37217003
- HNF4A: ExTRI2 (4 up, 1 down); PMID 20670916, 19208857, 29129613
- PERM1: ExTRI2 (2 up, 0 down); PMID 23836911, 36028747, 31647849, 34029594, 26481306
